A KEGG ortholog group

Pathways
* DNA replication (map03030)

Functional classification
* KEGG Orthology (KO) > Brite Hierarchies > Protein families: genetic information processing > DNA replication proteins
* Enzymes > 2. Transferases > 2.7  Transferring phosphorus-containing groups > 2.7.7  Nucleotidyltransferases > 2.7.7.102  DNA primase AEP
* DNA replication proteins > Prokaryotic type > DNA Replication Initiation Factors > Initiation factors (archaeal)

Name of this ortholog: DNA primase small subunit
KEGG ortholog K02683
Symbol: priS, pri1, priA
EC: 2.7.7.102

Cross-references
* COG: COG1467
* GO: 0003896

References
* Desogus G et al. Identification and characterization of a DNA primase from the hyperthermophilic archaeon Methanococcus jannaschii. Nucleic Acids Res 27:4444-50 (1999) doi:10.1093/nar/27.22.4444
